CXCL9: innate immunity interactions
Curated in InnateDB. Organism: Homo sapiens.

- CXCL9 physically associates with CXCR3 (physical association; CXCR3 DNA). competition binding, endothelial cell, mammary gland, PMID 12782716; competition binding, epithelial cell, ovary cell line, PMID 9660793